# BDKRB2-MAS1 receptor

Organism: Homo sapiens
Source: CORUM
Cell line: HEK293T
Purification: fluorescent resonance energy transfer
Reference: PMID 27550920

Fluorescence resonance energy transfer analysis showed that B2R and MasR formed a constitutive heteromer, which was not modified by their agonists. B2R or MasR antagonists decreased fluorescence resonance energy transfer efficiency, suggesting that the antagonist promoted heteromer dissociation. B2R-MasR heteromerization induced an 8-fold increase in the MasR ligand-binding affinity. On agonist stimulation, the heteromer was internalized into early endosomes with a slower sequestration rate from the plasma membrane, compared with single receptors. B2R-MasR heteromerization induced a greater increase in arachidonic acid release and extracellular signal-regulated kinase phosphorylation after angiotensin-(1-7) stimulation, and this effect was blocked by the B2R antagonist. Concerning serine/threonine kinase Akt activity, a significant bradykinin-promoted activation was detected in B2R-MasR but not in B2R-expressing cells. Angiotensin-(1-7) and bradykinin elicited antiproliferative effects only in cells expressing B2R-MasR heteromers, but not in cells expressing each receptor alone. Proximity ligation assay confirmed B2R-MasR interaction in human glomerular endothelial cells supporting the interaction between both receptors in vivo (PMID: 27550920).

Subunits (2):
- BDKRB2 (bradykinin receptor B2): B2 bradykinin receptor
- MAS1 (MAS1 proto-oncogene, G protein-coupled receptor): Proto-oncogene Mas

Synonyms: B2R-MASR heterodimer
Functions: G protein-coupled receptor signaling pathway; regulation of blood pressure; cell population proliferation; arachidonate secretion
